# KIAA0586
Type: protein
Organism: Homo sapiens
Identifier: Q9BVV6
Protein name: Protein TALPID3

Curated causal relations that act on it:
1. MIB1 (E3 ubiquitin-protein ligase MIB1) destabilizes KIAA0586 by ubiquitination.
  Evidence (PMID 27146717; Homo sapiens): Conversely, expression of active, but not inactive, Mib1 likewise drastically reduced the levels of centriolar Talpid3 (XREF_FIG). Mib1 promotes the poly-ubiquitylation of Talpid3, Cep131, and PCM1.